Organism: Vibrio cholerae serotype O1 (strain M66-2)

Sub-pathway: L-ornithine from N(2)-acetyl-L-ornithine (linear)
Step 1 of 1: Acetylornithine deacetylase, gene argE (VCM66_2565), UniProt C3LRV6, EC 3.5.1.16
  N(2)-acetyl-L-ornithine + H2O = L-ornithine + acetate [RHEA:15941]
  Cofactors: Zn(2+), Co(2+), glutathione
  Location: Cytoplasm
  Function: Catalyzes the hydrolysis of the amide bond of N(2)-acetylated L-amino acids. Cleaves the acetyl group from N-acetyl-L-ornithine to form L-ornithine, an intermediate in L-arginine biosynthesis pathway, and a branchpoint in the synthesis of polyamines.
  Evidence for the pathway: by sequence model

Sub-pathway: L-arginine from L-ornithine and carbamoyl phosphate
Step 2 of 3: Argininosuccinate synthase, gene argG (VCM66_2562), UniProt C3LRV3, EC 6.3.4.5
  L-citrulline + L-aspartate + ATP = 2-(N(omega)-L-arginino)succinate + AMP + diphosphate + H(+) [RHEA:10932]
  Location: Cytoplasm
  Evidence for the pathway: by sequence model
Step 3 of 3: Argininosuccinate lyase, gene argH (VCM66_2561), UniProt C3LRV2, EC 4.3.2.1
  2-(N(omega)-L-arginino)succinate = fumarate + L-arginine [RHEA:24020]
  Location: Cytoplasm
  Evidence for the pathway: by sequence model

Sub-pathway: N(2)-acetyl-L-ornithine from L-glutamate
Step 2 of 4: Acetylglutamate kinase, gene argB (VCM66_2563), UniProt C3LRV4, EC 2.7.2.8
  N-acetyl-L-glutamate + ATP = N-acetyl-L-glutamyl 5-phosphate + ADP [RHEA:14629]
  Location: Cytoplasm
  Function: Catalyzes the ATP-dependent phosphorylation of N-acetyl-L-glutamate.
  Evidence for the pathway: by sequence model

Pathway: L-arginine biosynthesis (amino-acid biosynthesis) in Vibrio cholerae serotype O1 (strain M66-2).
